Organism: Erwinia tasmaniensis (strain DSM 17950 / CFBP 7177 / CIP 109463 / NCPPB 4357 / Et1/99)

Sub-pathway: isopentenyl diphosphate from 1-deoxy-D-xylulose 5-phosphate
Step 1 of 6: 1-deoxy-D-xylulose 5-phosphate reductoisomerase, gene dxr (ETA_08940), UniProt B2VE12, EC 1.1.1.267
  1-deoxy-D-xylulose 5-phosphate + NADPH + H(+) => 2-C-methyl-D-erythritol 4-phosphate + NADP(+) [RHEA:13717]
  Cofactors: Mg(2+), Mn(2+)
  Evidence for the pathway: by sequence model
Step 3 of 6: 4-diphosphocytidyl-2-C-methyl-D-erythritol kinase, gene ispE (ETA_18820), UniProt B2VEI4, EC 2.7.1.148
  4-CDP-2-C-methyl-D-erythritol + ATP = 4-CDP-2-C-methyl-D-erythritol 2-phosphate + ADP + H(+) [RHEA:18437]
  Evidence for the pathway: by sequence model
Step 4 of 6: 2-C-methyl-D-erythritol 2,4-cyclodiphosphate synthase, gene ispF (ETA_27000), UniProt B2VFZ6, EC 4.6.1.12
  4-CDP-2-C-methyl-D-erythritol 2-phosphate = 2-C-methyl-D-erythritol 2,4-cyclic diphosphate + CMP [RHEA:23864]
  Cofactors: a divalent metal cation
  Function: Involved in the biosynthesis of isopentenyl diphosphate (IPP) and dimethylallyl diphosphate (DMAPP), two major building blocks of isoprenoid compounds. Catalyzes the conversion of 4-diphosphocytidyl-2-C-methyl-D-erythritol 2-phosphate (CDP-ME2P) to 2-C-methyl-D-erythritol 2,4-cyclodiphosphate (ME-CPP) with a corresponding release of cytidine 5-monophosphate (CMP).
  Evidence for the pathway: by sequence model
Step 5 of 6: 4-hydroxy-3-methylbut-2-en-1-yl diphosphate synthase (flavodoxin), gene ispG (ETA_10280), UniProt B2VE89, EC 1.17.7.3
  (2E)-4-hydroxy-3-methylbut-2-enyl diphosphate + oxidized [flavodoxin] + H2O + 2 H(+) = 2-C-methyl-D-erythritol 2,4-cyclic diphosphate + reduced [flavodoxin] [RHEA:43604]
  Cofactors: [4Fe-4S] cluster
  Function: Converts 2C-methyl-D-erythritol 2,4-cyclodiphosphate (ME-2,4cPP) into 1-hydroxy-2-methyl-2-(E)-butenyl 4-diphosphate.
  Evidence for the pathway: by sequence model
Step 6 of 6: 4-hydroxy-3-methylbut-2-enyl diphosphate reductase, gene ispH (ETA_07150), UniProt B2VH04, EC 1.17.7.4
  isopentenyl diphosphate + 2 oxidized [2Fe-2S]-[ferredoxin] + H2O = (2E)-4-hydroxy-3-methylbut-2-enyl diphosphate + 2 reduced [2Fe-2S]-[ferredoxin] + 2 H(+) [RHEA:24488]
  dimethylallyl diphosphate + 2 oxidized [2Fe-2S]-[ferredoxin] + H2O = (2E)-4-hydroxy-3-methylbut-2-enyl diphosphate + 2 reduced [2Fe-2S]-[ferredoxin] + 2 H(+) [RHEA:24825]
  Cofactors: [4Fe-4S] cluster
  Evidence for the pathway: by sequence model

Pathway: isopentenyl diphosphate biosynthesis via DXP pathway (isoprenoid biosynthesis) in Erwinia tasmaniensis (strain DSM 17950 / CFBP 7177 / CIP 109463 / NCPPB 4357 / Et1/99).
